A compound

Properties:
  Formula: C11H8O4
  Exact mass: 204.0423
  Mol weight: 204.18

Reactions:
  2-Succinylbenzoate <=> this compound + H2O (R05454)
  2-Succinylbenzoyl-CoA <=> this compound + CoA (R05455)

Pathways:
  Ubiquinone and other terpenoid-quinone biosynthesis (map00130)

This compound is Spirodilactone.
KEGG compound C06986

Cross-references:
  PubChem: 9200
  ChEBI: 9239
  J-GLOBAL: J1.968.558F
